ubiquinone-6 + (S)-dihydroorotate = ubiquinol-6 + orotate
Rhea reaction RHEA:87215

Left side:
- ubiquinone-6: CHEBI:52971; formula C39H58O4, charge 0
- (S)-dihydroorotate: CHEBI:30864; formula C5H5N2O4, charge -1; SMILES O=C1C[C@@H](C(=O)[O-])NC(=O)N1
Right side:
- ubiquinol-6: CHEBI:52970; formula C39H60O4, charge 0; SMILES COc1c(O)c(C)c(C/C=C(\C)CC/C=C(\C)CC/C=C(\C)CC/C=C(\C)CC/C=C(\C)CCC=C(C)C)c(O)c1OC
- orotate: CHEBI:30839; formula C5H3N2O4, charge -1; SMILES O=C([O-])c1cc(=O)[nH]c(=O)[nH]1
Status: approved, chemically balanced.
Specific form of: (S)-dihydroorotate + a ubiquinone = orotate + a ubiquinol (RHEA:28691)

Enzymes curated in Swiss-Prot (1 proteins, 1 organisms):
- Candida albicans (strain SC5314 / ATCC MYA-2876) (Yeast): URA9, Dihydroorotate dehydrogenase (quinone), mitochondrial (Q874I4; physiological direction left-to-right; experimental; PMID:16774642)

Literature: PMID:16774642, PMID:3733756
